Complex: NFAT5-WWTR1 complex
Species: Homo sapiens
Database: CORUM
Synonyms: NFAT5-TAZ complex
Functions: response to osmotic stress
Cell line: 293T cells
Purification: coimmunoprecipitation
Reference: PMID 23045390

Subunits (2):
- WWTR1 (WW domain containing transcription regulator 1): WW domain-containing transcription regulator protein 1
- NFAT5 (nuclear factor of activated T cells 5): Nuclear factor of activated T-cells 5
